GINsim logical model, repository saran-pankaew/autophagy: Atg_stress_v10 (part 1 of 2)


Species
- Apoptosis: levels 0-1. Ok
- Proliferation: levels 0-1
- O_stress: levels 0-1; fixed
- Growth_factor: levels 0-1; fixed
- TNF_receptor and trail receptor: symbol TNF_R_or_DR; levels 0-1; fixed
- AA_Starvation: levels 0-1; fixed
- Nrf2: symbol NFE2L2; levels 0-1. NFE2L2   Keap1 [1,max] ; negative Fact : Direct interaction between Nrf2 and Keap1. Interaction leads to ubiquitination and degradation of Nrf2. Organism : N/A Personnal comment : A lot of diverse experimental data comfirm this interaction. Confidence : 9.9/10  GSK-3 [1,max] ; negative β-TrCP [1,max] ; negative SCF_C [1,max] ; negative Fact : Nrf2 est phosphorilé par GSK-3, ce qui permet sa dégradation par le complexe B-TrCP+SCF_E3. Tout cela indépendament de Keap1. Organism : HEK293 Confidence : 8/10  "SCF/{beta}-TrCP promotes glycogen synthase kinase 3-dependent degradation of the Nrf2 trans
- Keap1: symbol KEAP1; levels 0-1. KEAP1   p21 [1,max] ; negative Fact : p21 interact with Nrf2 DLG domain, partially disrupting its association with Keap1, hence preventing the ubiquitination of Nrf2 and upregulating it. Confidence : 8/10  "Direct interaction between Nrf2 and p21(Cip1_WAF1) upregulates the Nrf2-mediated antioxidant response" "PGAM5 tethers a ternary complex containing Keap1 and Nrf2 to mitochondria." PMID : 18387606  p62 [1,max] ; negative Fact : p62 interact with Keap1 through its KIR motif. This interaction competitively disrupt the Keap1/Nrf2 interaction. Increase in p62 leads to stabilization of Nrf2. Conf
- GSK-3: symbol GSK3A; levels 0-1. GSK3A   Akt [1,max] ; negative S6K [1,max] ; negative "The PTEN-PI3K pathway: of feedbacks and cross-talks" PMID : 18794886
- Nqo1: symbol NQO1; levels 0-1. NQO1   Nrf2 [1,max] ; positive Fact : KO/rescue successif de la cascade p62/Keap1/Nrf2/Nqo1/P53 avec des siRNA et des expressions ectopic. Il y a bien un ARE dans le promoter de Nqo1. Nrf2 augmente l'expression de Nqo1. Organism : HCT116 Confidence : 7.5/10 "Persistent expression of Nqo1 by p62-mediated Nrf2 activation facilitates p53-dependent mitotic catastrophe" PMID : 21821009
- LKB1: symbol STK11; levels 0-1. STK11  Fact : LKB1 is phosphorilated by ATM during ROS (H2O2) exposure.  Organism : HEK293; MEF Confidence : 7.5 "ATM signals to TSC2 in the cytoplasm to regulate mTORC1 in response to ROS" PMID: 20160076
- p38_alpha: symbol AHSA1; levels 0-1. AHSA1   LKB1 [1,max] ; positive Fact : p38 is phosphorilated (activated) in a LKB1 dependent manner when cells are subject to H2O2 stress. This activation is suspected to be mediated by MAP3Ks. Organism : MEF; HeLa Confidence : 7/10 "LKB1 reduces ROS-mediated cell damage via activation of p38" PMID : 25263448
- ATM: levels 0-1. ATM  ROS_high [1,max] ; positive Fact : the ATM-dependant repression of mTOR_C1 is activated in a dose-depdant manner by ROS Organism : HEK293; MEF Confidence : 7.5 "ATM signals to TSC2 in the cytoplasm to regulate mTORC1 in response to ROS" PMID: 20160076
- Ulk_Complexe: symbol Ulk_C; levels 0-1. Atg13 [1,max] ; positive "Autophagy, mitochondria and oxidative stress: cross-talk and redox signalling" PMID : 22187934  FIP200 [1,max] ; positive "Self-consumption: the interplay of autophagy and apoptosis" PMID : 24401948  Ulk1 [1,max] ; positive "Autophagy, mitochondria and oxidative stress: cross-talk and redox signalling" PMID : 22187934
- p21_CDKN1A_waf1: symbol p21; levels 0-1. CDKN1A   p53 [1,max] ; positive Fact : p21 is upregulated by p53 Organism : N/A Confidence : 9.9/10 "p53-Dependent and independent expression of p21 during cell growth, differentiation, and DNA damage" PMID : 7774811  FOXO [1,max] ; positive Fact : Forkhead binding element in p21 promoter, closely matching the FOXO subfamily binding site. Mutation in this site cancel the response to TGFB of this promoter. FOXO bind to the promoter after TGFB stimulation. Increase of p21 after TGFB stimulation is dependent of the binding of FOXO on its promoter. Organism : Hacat; DU145; PC3; U87MG; human primar
- p53_nuclear: symbol TP53_nuc; levels 0-1. TP53   Nqo1 [1,max] ; positive Fact : KO/rescue successif de la cascade p62/Keap1/Nrf2/Nqo1/P53 avec des siRNA et des expressions ectopic. Il y a bien un ARE dans le promoter de Nqo1. Nrf2 augmente l'expression de Nqo1. Organism HCT116 Personnal comment : Paper speaks of increased stabilisation and action of p53, so no actual indication of the compartiment of p53. Confidence : 7.5/10 "Persistent expression of Nqo1 by p62-mediated Nrf2 activation facilitates p53-dependent mitotic catastrophe" PMID : 21821009  Mdm2 [1,max] ; negative Fact : Ubiquitinilation of p53 by Mdm2 "p53 and autophagy in c
- FOXO: levels 0-1. FOXO*  Akt [1,max] ; negative Fact : Akt phosphorilate FOXO, Preventing it from entering the nucleus (FOXO is a transcription factor). Organism : CCL39 Personnal comment : Fact backed up by numerous other publications. Confidence : 9/10 "Akt promotes cell survival by phosphorylating and inhibiting a Forkhead transcription factor" PMID : 15084259  TGFB [1,max] ; positive Fact : FOXO bind to the promoter of p21 after TGFB stimulation. the TGFB activation of FOXO is indirect and would actually be mediated by Smad3 and Smad4. Organism : Hacat; DU145; PC3; U87MG; human primary keratinocytes confide
- mTor_C1: symbol MTOR; levels 0-1. Starvation [1,max] ; negative  "Autophagy, mitochondria and oxidative stress: cross-talk and redox signalling"  Raptor [1,max] ; negative Fact : Phosphorilation of raptor by AMPK is necessary for the inhibition of mTOR kinase activity. Phosphorilated raptor coprecipitate with mTOR. Organism : HEK293, C2C12 Confidence : 8/10 "AMPK phosphorylation of raptor mediates a metabolic checkpoint" PMID : 18439900  RagD [1,max] ; positive Fact : The Rag proteins are likely to be activators of mTORC1. However, it seems that RagC is actually the key player, and interacts with raptor. Organism : HEK293 Pers
- Atg13: symbol ATG13; levels 0-1. ATG13   mTor_C [1,max] ; negative Fact : inhibiting phosphorilation of ATG13 "Autophagy, mitochondria and oxidative stress: cross-talk and redox signalling" PMID : 22187934 "Autophagy regulation by nutrient signaling" PMID: 24343578
- FIP200: symbol RB1CC1; levels 0-1. RB1CC1   p53_cyto [1,max] ; negative Fact : TP53 interacts with RB1CC1.  "Self-consumption: the interplay of autophagy and apoptosis" PMID : 24401948 "p53 inhibits autophagy by interacting with the human ortholog of yeast Atg17, RB1CC1/FIP200" PMID: 21775823
- p53_cyto: symbol TP53_cyto; levels 0-1. TP53  Mdm2 [1,max] ; negative Fact : Mdm2 permet l'ubiquitination de p53.  Organism : Mouse macrophages Personnal comment : L'inhibition de mdm2 entraine ainsi une augmentation de la forme cytosolique de p53 mais pas forcement de sa forme nucléaire. Confidence : 8.5/10 "Transcription factor Nrf2 maintains the basal expression of Mdm2: An implicationof the regulation of p53 signaling by Nrf2" PMID : 21211512 "p53 and autophagy in cancer: Guardian of the genome meets guardian of the proteome" PMID : 21112207  Nqo1 [1,max] ; positive Fact : Paper speaks of increased stabilisation and action of p5
- Ulk1: symbol ULK1; levels 0-1. ULK1   AMPK [1,max] ; positive "Autophagy, mitochondria and oxidative stress: cross-talk and redox signalling" PMID : 22187934  mTor_C [1,max] ; negative fact : inhibiting phosphorilation (ser757) "Role of AMPK-mTOR-Ulk1/2 in the Regulation of Autophagy: Cross Talk, Shortcuts, and Feedbacks" PMID : 22025673 "Autophagy regulation by nutrient signaling" PMID: 24343578  TRAF6 [1,max] ; positive Fact : The ubiquitinilation by TRAF6 on Lys63 increas the stability and activity of Ulk1. It also facilitate its self association Organism : HEK29; MEF Confidence : 8/10 "mTOR inhibits autophagy by control
- AMPK: symbol PRKA; levels 0-1. [CORRECTED 2026-09: Growth_factor clause sign inverted to !Growth_factor - the model's own citation (PMID 21613612, "Serum starvation: caveat emptor") describes AMPK activation under serum STARVATION, i.e. absence of growth factor, not its presence.] PRKA*  ATP_low [1,max] ; positive Fact : 2DG (respiratory chain uncoupling chemical) treatment induce the phosphorilation of AMPK, hence an increase of its activity. Organism : HEK293; C2C12 Personnal comment : The energy sensing role of AMPK is well documented and an broadly accepted fact. Confidence : 9/10 "TSC2 mediates cellular energy response
- PERK: symbol EIF2AK3; levels 0-1. [CORRECTED 2026-09: removed the unconditional MYC branch (unsourced - no PMID, unlike the ER_stress clause which has 3) - it made growth-factor-only conditions deterministically apoptotic via unconditional PERK/CHOP activation.] EIF2AK3   ER_stress [1,max] ; positive Fact : Er_stress activate EIF2AK3(PERK) "Calcium homeostasis and ER stress in control of autophagy in cancer cells" PMID: 25821797 "Nrf2-Keap1 defines a physiologically important stress response mechanism" PMID : 15519281 "Mechanisms of ER Stress-Mediated Mitochondrial Membrane Permeabilization" PMID: 20169117  cMyc [1,max] ; posi
- Raptor: symbol RPTOR; levels 0-1. RPTOR   AMPK [1,max] ; positive Fact : Raptor present an AMPK specific phosphorilation site. Activation of AMPK induce phosphorilation (activation) of raptor in-vivo. Organism : HEK293, C2C12 Confidence : 8/10 "AMPK phosphorylation of raptor mediates a metabolic checkpoint" PMID : 18439900  Ulk1 [1,max] ; negative "Role of AMPK-mTOR-Ulk1/2 in the Regulation of Autophagy: Cross Talk, Shortcuts, and Feedbacks" PMID : 22025673  RagA-B [1,max] ; positive Fact : RagA and B proteins, when bound with GTP, interact with raptor, hence recruting the mTor-Raptor complexe to the lysosome (Rag proteins are
- TSC2_C: symbol TSC2; levels 0-1. TSC2 /TSC1  AMPK [1,max] ; positive Fact : 2DG treatment (see AMPK node) induce TSC2 phosphorilation, but not when AMPK is knockdown. Also, TSC2 possesses AMPK phosphorilation sites. Personnal comment : Knock downs performed with siRNA. Confidence : 7/10 "TSC2 mediates cellular energy response to control cell growth and survival" PMID : 14651849  Akt [1,max] ; negative "The PTEN–PI3K pathway of feedbacks and cross-talks" PMID : 18794886  p53_nuc [1,max] ; positive Fact : TSC2 transcription upregulated by p53 "Regulation of autophagy by stress-responsive transcription factors" PMID : 23726895
- AMBRA1: levels 0-1. AMBRA1   Ulk1 [1,max] ; positive Fact : Phosphorilation by ULK1 detach AMBRA1 from its cytosqueleton docking site, hence recruiting it to the "Exocyst".  Organism : HEK293; MEF Confidence  : 7/10  mTor_C1 [1,max] ; negative Fact : inactivating phosphorilation by mTor_C1 on Ser52 Organism : HEK293; MEF Confidence  : 8/10 "mTOR inhibits autophagy by controlling ULK1 ubiquitylation, self-association and function through AMBRA1 and TRAF6" PMID : 23524951 "mTOR, AMBRA1, and autophagy : An intricate relationship" PMID : 23907135 "Role of AMPK-mTOR-Ulk1/2 in the Regulation of Autophagy: Cross Talk, S
- Mdm2: symbol MDM2; levels 0-1. MDM2  Nrf2 [1,max] ; positive Fact : Mdm2 possède un element ARE dans son premier intron. Son expression et son activité BASALE seulement sont corrélées avec l'expression de Nrf2. Organism : Mouse macrophages Confidence : 7.5/10 "Transcription factor Nrf2 maintains the basal expression of Mdm2: An implicationof the regulation of p53 signaling by Nrf2" PMID : 21211512  Akt [1,max] ; negative "The PTEN-PI3K pathway: of feedbacks and cross-talks" PMID : 18794886  p53_nuc [1,max] ; positive Fact : p53 is a transcription factor of Mdm2 "p53 and autophagy in cancer: Guardian of the genome meets guar
- Bcl2_BECN1_complexe: symbol BCL2_BECN1_C; levels 0-1. BCL2   p62 [1,max] ; negative Fact : p62 co-ip avec Bcl-2, l'expression protéique de LC3-II est corrélé avec elle de p62 Personnal comment : SiRNA knock downs et Co-ip non croisé (antiBcl-2 only) sur Hela et HEK293. Les knock down sont tout ou rien, on aurait aimé voir un gradient (Surtout que leur SiRNA semble totalement anhihiler l'expression de leur coble, ce qui est bizar pour du siRNA). Confidence : 4/10 "Bcl-2-dependent upregulation of autophagy by sequestosome 1/p62 in vitro" PMID : 23564079   Noxa [1,max] ; negative Bax [1,max] ; negative Puma [1,max] ; negative Fact : These factors co
- Beclin1: symbol BECN1; levels 0-1. BECN1   BCL2_C [1,max] ; negative "Self-consumption: the interplay of autophagy and apoptosis" PMID : 24401948  Ulk_C [1,max] ; positive Fact : Ulk-1 (and Ulk-2) phosphorilate Beclin-1 in amino-acid starvation conditions. This phosphorilation is critical for the production of PI3P by the Beclin-1_VPS34_Atg14L/UVRAG complexes at the forming phagophore. This phosphorilation only affect Beclin-1_VSP34_Atg14L/UVRAG complexes, but not Beclin-1_VPS34 complexes. Organism : Mouse Embrionic Fibroblast; C. Elegans Confidence : 8/10 "ULK1 induces autophagy by phosphorylating Beclin-1 and activating VPS34
- Akt: symbol AKT1; levels 0-1. AKT*  PIK3CA [1,max] ; positive PPP2RA [1,max] ; negative MTOR_C2 [1,max] ; positive "The PTEN–PI3K pathway of feedbacks and cross-talks" PMID : 18794886
- PI3K_C1: symbol PIK3CA; levels 0-1. PIK3CA   PTEN [1,max] ; negative PDGFRA-B [1,max] ; positive IRS1 [1,max] ; positive "The PTEN–PI3K pathway of feedbacks and cross-talks" PMID : 18794886  IKBKB [1,max] ; negative Fact : Direct inhibitory phosphorilation of the PIK3R1 subunit "Regulation of autophagy by stress-responsive transcription factors" PMID : 23726895  RAS [1,max] ; positive GAB [1,max] ; positive RTK [1,max] ; positive Fact : PI3K can be activated either by direct binding to activated RTK, binding to GAP, or by activated RAS. "RAS Interaction with PI3K: More Than Just Another Effector Pathway" PMID : 21779497
- RagA_and_B: symbol RRAGA; levels 0-1. RRAGA   AA_Starvation [1,max] ; positive AA [1,max] ; negative Fact : RagA and B proteins, when bound with GTP, interact with raptor, hence recruting the mTor-Raptor complexe to the lysosome (Rag proteins are bound to the lysosome), where mTor is activated (by Rheb). Rag are GTPases, so when they bound GTP, they lyse it to GDP then dissociate from it. It is uspected that Sestrins regulate the activation of mTor through RagA and B proteins because they prevent the dissociation of GDP from RagA and B, hence decreasing the Rag-GTP/Rag-GDP ratio (hence eventually inhibiting mTor_C1). The activity
- Atg14L: symbol ATG14; levels 0-1. ATG14  Beclin1 [1,max] ; positive Fact : Atg14L Must be in complexe with Beclin1 and VSP34 to recruit Beclin at the forming phagophore, hence allowing it to be phosphorilated by the Ulk complexe. Organism : Mouse Embrionic Fibroblast; C. Elegans Confidence : 8/10 "ULK1 induces autophagy by phosphorylating Beclin-1 and activating VPS34 lipid kinase" PMID : 23685627  FOXO [1,max] ; positive Fact : Transcription activation of ATG14 by FOXO1 "Regulation of autophagy by stress-responsive transcription factors" PMID : 23726895
- VPS34: symbol PIK3C3; levels 0-1. PIK3C3   Atg14L [1,max] ; positive Beclin1 [1,max] ; positive Fact : VPS34 produces PI3P specifically for the elongation of the autophagosome when in complexe with activated Beclin-1 and Atg14L Organism : Mouse Embrionic Fibroblast; C. Elegans Confidence : 8/10 "ULK1 induces autophagy by phosphorylating Beclin-1 and activating VPS34 lipid kinase" PMID : 23685627  KIAA0226 [1,max] ; negative UVRAG [1,max] ; positive "The Beclin 1-VPS34 complex--at the crossroads of autophagy and beyond" PMID : 20356743  Rab5 [1,max] ; positive "Maturation of autophagosomes and endosomes: A key role for Rab7" PM
- Rab7: symbol RAB7A; levels 0-1. RAB7A   UVRAG [1,max] ; positive "The Beclin 1-VPS34 complex--at the crossroads of autophagy and beyond" PMID : 20356743  Mon1_Ccz1_C [1,max] ; positive Fact : Mon1_Ccz1_C activate a GEF (VPS39 ?) of Rab7 and displaces Rabex5, thus inactivating Rab5. It also controls the localisation of Rab7 on the late endosomes (and autophagosomes ?). "Maturation of autophagosomes and endosomes: A key role for Rab7" PMID : 23220125
- UVRAG_Free: symbol UVRAG; levels 0-1. UVRAG  PIK3C3 [1,max] ; positive Fact : UVRAG interacts with PIK3C3 on the autophagosome membrane "Maturation of autophagosomes and endosomes: A key role for Rab7" PMID : 23220125
- PI3P: levels 0-1. VSP34 [1,max] ; positive Fact : VPS34 produces PI3P specifically for the elongation of the autophagosome when in complexe with activated Beclin-1 and Atg14L Organism : Mouse Embrionic Fibroblast; C. Elegans Confidence : 8/10 "ULK1 induces autophagy by phosphorylating Beclin-1 and activating VPS34 lipid kinase" PMID : 23685627
- LC3-II: symbol MAP1LC3A_II; levels 0-1. MAP1LC3A   LC3-I [1,max] ; positive Atg3 [1,max] ; positive Fact : Once LC3-1 is recruited to the PAS thanks to its interaction with Atg3, LC3-1 is lipidated (due to the high concentration of PE at the PAS). This lipidation is critical for the elongation of the forming phagophore.  "Dynamics and diversity in autophagy mechanisms: lessons from yeast" PMID : 19491929 "Biology and trafficking of ATG9 and ATG16L1, two proteins that regulate autophagosome formation" PMID : 23669359  PKA [1,max] ; negative Fact : PKA phosphorilate LC3 on Ser 12, preventing its lipidation. Organism : SH-SY5Y (mammal)
- Atg3: symbol ATG3; levels 0-1. ATG3  Atg7 [1,max] ; positive Atg16L_Atg5_Atg12 [1,max] ; positive Fact : Atg3 is bound to LC3-I thanks to Atg7. Then it interacts with Atg12 from the Atg5/Atg12Atg/16L complexe, hence it is dragged along with this complexe and recruit LC3-I to the PAS. "Biology and trafficking of ATG9 and ATG16L1, two proteins that regulate autophagosome formation" PMID : 23669359
- S6K: symbol RPS6KB1; levels 0-1. RPS6KB1   mTor_C [1,max] ; positive "The PTEN-PI3K pathway: of feedbacks and cross-talks" PMID : 18794886
- IRS1: levels 0-1. IRS1   S6K [1,max] ; negative "The PTEN-PI3K pathway: of feedbacks and cross-talks" PMID : 18794886  Insuline [1,max] ; positive Fact : IRS1 is activated by binding of insuline to its receptor "RAS Interaction with PI3K: More Than Just Another Effector Pathway" PMID : 21779497
- PTEN: levels 0-1. PTEN  ROCK [1,max] ; positive NEDD4-1 [1,max] ; negative "The PTEN–PI3K pathway of feedbacks and cross-talks" PMID : 18794886  p53_nuc [1,max] ; positive Fact : PTEN transcription upregulated by p53 "Regulation of autophagy by stress-responsive transcription factors" PMID : 23726895
- Autophago_synthesis: symbol Atphgo_form; levels 0-1. PI3P [1,max] ; positive "The Beclin 1-VPS34 complex--at the crossroads of autophagy and beyond" PMID : 20356743 LC3-II [1,max] ; positive "Dynamics and diversity in autophagy mechanisms: lessons from yeast" PMID : 19491929
- Autophagosome_maturation: symbol Atphgo_mat; levels 0-1. Rubicon [1,max] ; negative Rab7 [1,max] ; positive "The Beclin 1-VPS34 complex--at the crossroads of autophagy and beyond" PMID : 20356743
- Rheb: symbol RHEB; levels 0-1. RHEB   Akt [1,max] ; negative TSC2_C [1,max] ; negative "The PTEN-PI3K pathway: of feedbacks and cross-talks" PMID : 18794886
- FKBP38: symbol FKBP8; levels 0-1. FKBP8   Rheb [1,max] ; negative "The PTEN-PI3K pathway: of feedbacks and cross-talks" PMID : 18794886
- PP2A: symbol PPP2R; levels 0-1. PPP2R*  FOXO [1,max] ; positive Fact : direct inhibition by FOXO members "The PTEN–PI3K pathway of feedbacks and cross-talks" PMID : 18794886
- PDGFRA_and_B: symbol PDGFRA; levels 0-1. PDGFRA; PDGFRB   mTor_C [1,max] ; negative Fact: Transcriptionnal regulation "The PTEN–PI3K pathway of feedbacks and cross-talks" PMID : 18794886
- eIF4E: symbol EIF4E; levels 0-1. EIF4E   4EBP1 [1,max] ; negative "The PTEN–PI3K pathway of feedbacks and cross-talks" PMID : 18794886
- RhoA: symbol RHOA; levels 0-1. RHOA   PI3K_C1 [1,max] ; negative "The PTEN–PI3K pathway of feedbacks and cross-talks" PMID : 18794886
- ROCK: levels 0-1. ROCK*  RhoA [1,max] ; positive "The PTEN–PI3K pathway of feedbacks and cross-talks" PMID : 18794886
- NEDD4-1: symbol NEDD4; levels 0-1. NEDD4   PI3K_C1 [1,max] ; positive "The PTEN–PI3K pathway of feedbacks and cross-talks" PMID : 18794886
- 4E-BP1: symbol EIF4EBP1; levels 0-1. EIF4EBP1  mTor_C1 [1,max] ; positive "The PTEN–PI3K pathway of feedbacks and cross-talks" PMID : 18794886
- TRAF6: levels 0-1. TRAF6   AMBRA1 [1,max] ; positive Fact : AMBRA1 (when in complexe with Ulk1) interact with TRAF6, allowing Ulk1 ubiquitinilation on Lys 63 by TRAF6.  Organism : HEK293; MEF Confidence : 8/10 "mTOR inhibits autophagy by controlling ULK1 ubiquitylation, self-association and function through AMBRA1 and TRAF6" PMID : 23524951 "mTOR, AMBRA1, and autophagy : An intricate relationship" PMID : 23907135  A20 [1,max] ; negative Fact : A20 deubiquitinilated TRAF6, hence inhibiting it. Organism : HEK293; RAW 264.7 Confidence : 8/10 "TRAF6 and A20 regulate lysine 63-linked ubiquitination of Beclin-1 to con
- TFEB: levels 0-1. TFEB   mTor_C [1,max] ; negative "mTOR, AMBRA1, and autophagy : An intricate relationship" PMID : 23907135  MAP3K [1,max] ; negative Fact : Phosphorilation on S142 by MAP3K prevent TFEB from going into the nucleus "A Non-canonical MEK_ERK Signaling Pathway Regulates Autophagy via Regulating Beclin 1" PMID : 19520853
- cMyc: symbol MYC; levels 0-1. MYC  AMBRA1 [1,max] ; negative Fact : This is an indirect inhibition. AMBRA1 activate the specific dephosphorilation (inactivation) of cMyc by activating PP2A (a phosphatase, wich is specifically directed toward cMyc when activated by AMBRA1). Organism : HEK293; MEF Confidence : 6.5/10 "AMBRA1 links autophagy to cell proliferation and tumorigenesis by promoting c-Myc dephosphorylation and degradation" PMID : 25438055   GSK3A [1,max] ; negative MAP3K [1,max] ; positive http://arn.elte.hu/protein/P01106
- Mon1_Ccz1_C: symbol MON1A; levels 0-1. MON1A; CCZ1   PI3P [1,max] ; positive Fact : Hypothetically, MON1A binds to endosomes that have high PI3P concentration, allowing the Rab5/Rab7 transition by froming a complexe with Ccz1. "Maturation of autophagosomes and endosomes: A key role for Rab7" PMID : 23220125
- Atg16L_Atg5_Atg12: levels 0-1. PI3P [1,max] ; positive Fact : The formation of the Atg5/Atg12/Atg16L complexe (2:2:2 stochiometry) allow revealing the membrane interacting region of Atg5. Also, this complexe seems to be attracted to the PI3P produced by the VSP34 at the PAS. "Biology and trafficking of ATG9 and ATG16L1, two proteins that regulate autophagosome formation" PMID : 23669359  IKBKB [1,max] ; positive Fact : transactivation of ATG5 stimulated by IKBKB (indepedant of RELA) "Regulation of autophagy by stress-responsive transcription factors" PMID : 23726895  FOXO [1,max] ; positive Fact : Transcription activation o
- NFκB: symbol NFkappaB; levels 0-1. I_kappa_B [1,max] ; negative "KrasG12D-Induced IKK2_β_NF-κB Activation by IL-1α and p62 Feedforward Loops Is Required for Development of Pancreatic Ductal Adenocarcinoma" PMID : 22264792
- IKBKB: levels 0-1. [CORRECTED 2026-09: added TNF_R_or_DR as an alternative activator - TNFR/death-receptor engagement activates IKK independently of the autophagy TRAF6 branch (Micheau & Tschopp 2003).] IKBKB   TRAF6 [1,max] ; positive "KrasG12D-Induced IKK2_β_NF-κB Activation by IL-1α and p62 Feedforward Loops Is Required for Development of Pancreatic Ductal Adenocarcinoma" PMID : 22264792
- IκB: symbol NFKBIA; levels 0-1. IKK2 [1,max] ; negative "KrasG12D-Induced IKK2_β_NF-κB Activation by IL-1α and p62 Feedforward Loops Is Required for Development of Pancreatic Ductal Adenocarcinoma" PMID : 22264792
- Autop_digestion: levels 0-1
- pRB: levels 0-1. p21 [1,max] ; positive Fact : p21 inhibit the cyclin dependent kinase that inhibit pRB "p53 and autophagy in cancer: guardian of the genome meets guardian of the proteome" PMID : 21112207
- Cell_cycle: levels 0-1. pRB [1,max] ; negative Fact : As long as pRB is active, the cell cycle is reversibly stopped. "p53 and autophagy in cancer: guardian of the genome meets guardian of the proteome" PMID : 21112207
- Bax: symbol BAX; levels 0-1. NFkappaB [1,max] ; negative Fact : downregulation of transcription by NFkappaB "Regulation of autophagy by stress-responsive transcription factors" PMID : 23726895  BCL2 [1,max] ; negative Fact : BCL2 prevent the pro-apoptotic activity of other Bcl-2 like proteins (BAX and BAK) "Apoptosis Regulation at the Mitochondrial Outer Membrane" PMID: 24453042  BCL2L11 [1,max] ; positive Fact : Simple depletion of BCL-2 isn't enough to induce MOMP. BAX must also be activated by Bim or Bid in order to trigger MOMP. BID [1,max] ; positive Fact : BID is cleaved by caspase 8, and its cleaved form can activa
- Puma: symbol BBC3; levels 0-1. Atphgo_mat [1,max] ; negative Fact : When autophagy increase, BBC3 level decrease "Autophagy controls the kinetics and extent of mitochondrial apoptosis by regulating PUMA levels" PMID: 24685133  mRNA_BBC3 [1,max] ; positive "Sp1 is involved in H2O2-induced PUMA gene expression and apoptosis in colorectal cancer cells" PMID: 18811981 "Sp1 and p73 activate PUMA following serum starvation" PMID: 18579560